Lipopolysaccharide biosynthesis in Xylella fastidiosa
Subsystem of Oliveira2022 - GSM Model of the Xylella fastidiosa’s_iMS508 (BioModels MODEL2205020002), a genome-scale metabolic model of Xylella fastidiosa. It holds 25 reactions and 15 genes.

- Lauroyl-KDO2-lipid IV(A) + Tetradecanoyl-[acp] → KDO2-lipid A + Acyl-carrier protein in the periplasmic. Tetradecanoyl-[acp]+Lauroyl-KDO2-lipidIV(A)=>KDO2-lipidA+Acyl-carrierprotein (EC 2.3.1.243), encoded by B9J09_RS00430.
- (9Z)-Hexadec-9-enoyl-KDO2-lipid IV(A) + Tetradecanoyl-[acp] ⇌ Palmitoleoyl-myristoyl-KDO2-lipid A + Acyl-carrier protein in the periplasmic. Tetradecanoyl-[acp]+(9Z)-Hexadec-9-enoyl-KDO2-lipidIV(A)<=>Palmitoleoyl-myristoyl-KDO2-lipidA+Acyl-carrierprotein (EC 2.3.1.243), encoded by B9J09_RS00430.
- Undecaprenyl phosphate alpha-L-Ara4N + KDO2-lipid A ⇌ di-trans,poly-cis-Undecaprenyl phosphate + alpha-Kdo-(2->4)-alpha-Kdo-(2->6)-[4-P-L-Ara4N]-lipid A in the periplasmic. KDO2-lipidA+Undecaprenylphosphatealpha-L-Ara4N<=>alpha-Kdo-(2->4)-alpha-Kdo-(2->6)-[4-P-L-Ara4N]-lipidA+di-trans,poly-cis-Undecaprenylphosphate (EC 2.4.2.43), encoded by B9J09_RS09905.
- Undecaprenyl phosphate alpha-L-Ara4N + 2,3,2\'3\'-Tetrakis(3-hydroxytetradecanoyl)-D-glucosaminyl-1,6-beta-D-glucosamine 1,4\'-bisphosphate ⇌ Lipid IIA + di-trans,poly-cis-Undecaprenyl phosphate in the periplasmic. Undecaprenylphosphatealpha-L-Ara4N+2,3,2'3'-Tetrakis(3-hydroxytetradecanoyl)-D-glucosaminyl-1,6-beta-D-glucosamine1,4'-bisphosphate<=>LipidIIA+di-trans,poly-cis-Undecaprenylphosphate (EC 2.4.2.43), encoded by B9J09_RS09905.
- Undecaprenyl phosphate alpha-L-Ara4N + Lipid IVB ⇌ di-trans,poly-cis-Undecaprenyl phosphate + Lipid IIB in the periplasmic. Undecaprenylphosphatealpha-L-Ara4N+LipidIVB<=>LipidIIB+di-trans,poly-cis-Undecaprenylphosphate (EC 2.4.2.43), encoded by B9J09_RS09905.
- (3R)-3-Hydroxytetradecanoyl-[acyl-carrier protein] + UDP-N-acetyl-alpha-D-glucosamine → UDP-3-O-(3-hydroxytetradecanoyl)-N-acetylglucosamine + Acyl-carrier protein in the cytoplasmic. (3R)-3-Hydroxytetradecanoyl-[acyl-carrierprotein]+UDP-N-acetyl-alpha-D-glucosamine=>Acyl-carrierprotein+UDP-3-O-(3-hydroxytetradecanoyl)-N-acetylglucosamine (EC 2.3.1.129), encoded by B9J09_RS09440.
- Tetradecanoyl-[acp] + (9Z)-Hexadec-9-enoyl-KDO2-lipid IV(A) ⇌ Palmitoleoyl-myristoyl-KDO2-lipid A + Acyl-carrier protein in the cytoplasmic. Tetradecanoyl-[acp]+(9Z)-Hexadec-9-enoyl-KDO2-lipidIV(A)<=>Palmitoleoyl-myristoyl-KDO2-lipidA+Acyl-carrierprotein (EC 2.3.1.243), encoded by B9J09_RS00430.
- UDP-3-O-(3-hydroxytetradecanoyl)-N-acetylglucosamine + H2O → Acetate + UDP-3-O-(3-hydroxytetradecanoyl)-D-glucosamine in the cytoplasmic. UDP-3-O-(3-hydroxytetradecanoyl)-N-acetylglucosamine+H2O=>UDP-3-O-(3-hydroxytetradecanoyl)-D-glucosamine+Acetate (EC 3.5.1.108), encoded by lpxC [B9J09_RS10450].
- (3R)-3-Hydroxytetradecanoyl-[acyl-carrier protein] + UDP-3-O-(3-hydroxytetradecanoyl)-D-glucosamine → UDP-2,3-bis(3-hydroxytetradecanoyl)glucosamine + Acyl-carrier protein in the cytoplasmic. UDP-3-O-(3-hydroxytetradecanoyl)-D-glucosamine+(3R)-3-Hydroxytetradecanoyl-[acyl-carrierprotein]=>UDP-2,3-bis(3-hydroxytetradecanoyl)glucosamine+Acyl-carrierprotein (EC 2.3.1.191), encoded by B9J09_RS09430.
- Lipid X + UDP-2,3-bis(3-hydroxytetradecanoyl)glucosamine → UDP + Lipid A disaccharide in the cytoplasmic. UDP-2,3-bis(3-hydroxytetradecanoyl)glucosamine+LipidX=>UDP+LipidAdisaccharide (EC 2.4.1.182), encoded by B9J09_RS09445.
- Lipid A disaccharide + ATP → ADP + 2,3,2\'3\'-Tetrakis(3-hydroxytetradecanoyl)-D-glucosaminyl-1,6-beta-D-glucosamine 1,4\'-bisphosphate in the cytoplasmic. ATP+LipidAdisaccharide=>ADP+2,3,2'3'-Tetrakis(3-hydroxytetradecanoyl)-D-glucosaminyl-1,6-beta-D-glucosamine1,4'-bisphosphate (EC 2.7.1.130), encoded by B9J09_RS09245.
- 2,3,2\'3\'-Tetrakis(3-hydroxytetradecanoyl)-D-glucosaminyl-1,6-beta-D-glucosamine 1,4\'-bisphosphate + CMP-3-deoxy-D-manno-octulosonate → 3-Deoxy-D-manno-octulosonyl-lipid IV(A) + CMP in the cytoplasmic. 2,3,2'3'-Tetrakis(3-hydroxytetradecanoyl)-D-glucosaminyl-1,6-beta-D-glucosamine1,4'-bisphosphate+CMP-3-deoxy-D-manno-octulosonate=>3-Deoxy-D-manno-octulosonyl-lipidIV(A)+CMP (EC 2.4.99.12), encoded by B9J09_RS00435.
- 3-Deoxy-D-manno-octulosonyl-lipid IV(A) + CMP-3-deoxy-D-manno-octulosonate → CMP + KDO2-lipid IVA in the cytoplasmic. 3-Deoxy-D-manno-octulosonyl-lipidIV(A)+CMP-3-deoxy-D-manno-octulosonate=>KDO2-lipidIVA+CMP (EC 2.4.99.13), encoded by B9J09_RS00435.
- Dodecanoyl-[acyl-carrier protein] + KDO2-lipid IVA → Lauroyl-KDO2-lipid IV(A) + Acyl-carrier protein in the cytoplasmic. Dodecanoyl-[acyl-carrierprotein]+KDO2-lipidIVA=>Lauroyl-KDO2-lipidIV(A)+Acyl-carrierprotein (EC 2.3.1.241), encoded by B9J09_RS08000.
- Lauroyl-KDO2-lipid IV(A) + Tetradecanoyl-[acp] → KDO2-lipid A + Acyl-carrier protein in the cytoplasmic. Tetradecanoyl-[acp]+Lauroyl-KDO2-lipidIV(A)=>KDO2-lipidA+Acyl-carrierprotein (EC 2.3.1.243), encoded by B9J09_RS00430.
- Undecaprenyl phosphate alpha-L-Ara4N + KDO2-lipid A ⇌ di-trans,poly-cis-Undecaprenyl phosphate + alpha-Kdo-(2->4)-alpha-Kdo-(2->6)-[4-P-L-Ara4N]-lipid A in the cytoplasmic. KDO2-lipidA+Undecaprenylphosphatealpha-L-Ara4N<=>alpha-Kdo-(2->4)-alpha-Kdo-(2->6)-[4-P-L-Ara4N]-lipidA+di-trans,poly-cis-Undecaprenylphosphate (EC 2.4.2.43), encoded by B9J09_RS09905.
- Lipid IVB + Undecaprenyl phosphate alpha-L-Ara4N ⇌ di-trans,poly-cis-Undecaprenyl phosphate + Lipid IIB in the cytoplasmic. Undecaprenylphosphatealpha-L-Ara4N+LipidIVB<=>LipidIIB+di-trans,poly-cis-Undecaprenylphosphate (EC 2.4.2.43), encoded by B9J09_RS09905.
- Undecaprenyl phosphate alpha-L-Ara4N + 2,3,2\'3\'-Tetrakis(3-hydroxytetradecanoyl)-D-glucosaminyl-1,6-beta-D-glucosamine 1,4\'-bisphosphate ⇌ di-trans,poly-cis-Undecaprenyl phosphate + Lipid IIA in the cytoplasmic. Undecaprenylphosphatealpha-L-Ara4N+2,3,2'3'-Tetrakis(3-hydroxytetradecanoyl)-D-glucosaminyl-1,6-beta-D-glucosamine1,4'-bisphosphate<=>LipidIIA+di-trans,poly-cis-Undecaprenylphosphate (EC 2.4.2.43), encoded by B9J09_RS09905.
- 3-Deoxy-D-manno-octulosonyl-lipid IV(A) + ATP ⇌ 4-O-Phospho-alpha-Kdo-(2->6)-lipid IVA + ADP in the cytoplasmic. 3-Deoxy-D-manno-octulosonyl-lipidIV(A)+ATP<=>4-O-Phospho-alpha-Kdo-(2->6)-lipidIVA+ADP (EC 2.7.1.166), encoded by B9J09_RS04120.
- UDP-2,3-bis(3-hydroxytetradecanoyl)glucosamine + H2O → Lipid X + UMP in the cytoplasmic. UDP-2,3-bis(3-hydroxytetradecanoyl)glucosamine+H2O=>UMP+LipidX (EC 3.6.1.54), encoded by B9J09_RS11045.
- ATP + 3-Deoxy-D-manno-octulosonyl-lipid IV(A) ⇌ ADP + 4-O-Phospho-alpha-Kdo-(2->6)-lipid IVA in the periplasmic. 3-Deoxy-D-manno-octulosonyl-lipidIV(A)+ATP<=>4-O-Phospho-alpha-Kdo-(2->6)-lipidIVA+ADP (EC 2.7.1.166), encoded by B9J09_RS04120.
- D-Arabinose 5-phosphate ⇌ D-Ribulose 5-phosphate in the cytoplasmic. D-Arabinose5-phosphate<=>D-Ribulose5-phosphate (EC 5.3.1.13), encoded by B9J09_RS07730.
- Phosphoenolpyruvate + D-Arabinose 5-phosphate + H2O → Orthophosphate + 3-Deoxy-D-manno-octulosonate 8-phosphate in the cytoplasmic. Phosphoenolpyruvate+D-Arabinose5-phosphate+H2O=>3-Deoxy-D-manno-octulosonate8-phosphate+Orthophosphate (EC 2.5.1.55), encoded by kdsA [B9J09_RS08280].
- 3-Deoxy-D-manno-octulosonate 8-phosphate + H2O → Orthophosphate + 3-Deoxy-D-manno-octulosonate in the cytoplasmic. 3-Deoxy-D-manno-octulosonate8-phosphate+H2O=>3-Deoxy-D-manno-octulosonate+Orthophosphate (EC 3.1.3.45), encoded by B9J09_RS07735.
- CTP + 3-Deoxy-D-manno-octulosonate ⇌ Diphosphate + CMP-3-deoxy-D-manno-octulosonate in the cytoplasmic. CTP+3-Deoxy-D-manno-octulosonate<=>Diphosphate+CMP-3-deoxy-D-manno-octulosonate (EC 2.7.7.38), encoded by B9J09_RS03490.